MNXR174991: ATP phosphohydrolase (lipopolysaccharide-exporting)

Reaction: H(+) (MNXM1) [side 1] + ADP (MNXM40333) [side 1] + octyl alpha-D-galactopyranoside (MNXM521805) [side 2] + phosphate (MNXM9) [side 1] = ATP (MNXM3) [side 1] + octyl alpha-D-galactopyranoside (MNXM521805) [side 1] + H2O (WATER) [side 1]
Mass and charge balanced. Transport between compartments.
EC numbers: 3.6.3.39 (Transferred entry: 7.5.2.5)

The same reaction in each source database:
- ModelSEED rxn18685 (ATP phosphohydrolase (lipopolysaccharide-exporting); 3.6.3.39-RXN.cp.metaexp.CPD0-1051_CPD0-1051; lipopolysaccharide-transporting ATPase): H2O [inside] + ATP [inside] + Galp-alpha-octyl [inside] = ADP [inside] + Phosphate [inside] + H+ [inside] + Galp-alpha-octyl [outside]
